Curated chemical-gene interactions, Comparative Toxicogenomics Database
Organism: Rattus norvegicus

The compound results in increased expression of mRNA:
- Ephx1, Gsta2, Gstm1, Gstm2 (PMID 8951341)

Effects on cell and tissue processes:
- [Ethanol affects heterocycle metabolic process] which results in increased abundance of the compound, in Serum (PMID 38341112)
- wuji wan formula inhibits the reaction [[Ethanol affects heterocycle metabolic process] which results in increased abundance of the compound], in Serum (PMID 38341112)

Compound: benzothiazole (MeSH C005465)
